Caption: SLN1 pathway organization and regulation. (a) Schematic showing flow of phosphoryl groups through the SLN1 pathway. Plasma membrane associated Sln1 kinase is autophosphorylated on the H576 residue under normal growth conditions. Hyper-activation occurs under conditions causing weakening of the cell wall (wall stress). Hyperosmolarity and other conditions causing reduced turgor lead to a reduction in Sln1 kinase activity and accumulation of Sln1 in the dephosphorylated form. The phosphoryl group on H576 (H) is transferred to D1144 (D) in the receiver domain of Sln1 and then to H64 of the phosphotransferase, Ypd1, and finally to D554 and D427 in the receiver domains of the Ssk1 and Skn7 response regulators, respectively. When Ssk1 is unphosphorylated it interacts with and stimulates the activity of the Ssk2 and Ssk22 MAPKKKs of the HOG1 pathway. Phosphorylation of Ssk1 renders it inactive with respect to the HOG1 pathway. Phosphorylation of Skn7 leads to activation of SKN7 dependent genes such as the mannosyltransferase, OCH1. (b) Schematic depicting the domain structure of Sln1. Two molecules of a Sln1 dimer are shown associated with the plasma membrane via two transmembrane domains (TMDs). An extensive extracellular domain (ECD) protrudes into the periplasmic space. This protein configuration is conducive to detection of changes in pressure against the membrane (turgor pressure) and changes in composition of the cell wall which may lead to altered rigidity. The stimulus is transduced through several juxtamembrane domains including a coiled-coil domain (CC) which appears to be contiguous with the phosphoaccepting H576 residue. Rotation of the coiled-coil domain in response to a stimulus is thought to regulate access of H576 to the kinase domain (HK) and hence the level of kinase phosphorylation. The structure of the Thermotoga maritima TM0853 HK domain (PDB ID 2C2A) ()is depicted here. Transfer of the H576 phosphoryl group to the receiver domain (Rec) is a prerequisite for subsequent phosphotransfer to Ypd1 and the response regulators Ssk1 and Skn7 (not shown). The structure of the Sln1-Rec domain is shown here (PDB ID 2R25) ()and the dashed lines represent linker regions of unknown structure. (c) Several types of regulation are embodied in the Sln1 pathway. (1) The Sln1 kinase itself is positively regulated by changes in the cell wall structure, and negatively regulated by hyper-osmolarity and other situations leading to reduced turgor. (2) The HOG1 pathway is positively regulated by an inactive SLN1 pathway. Only the dephosphorylated form of the Ssk1 response regulator stimulates the Ssk2 and Ssk22 MAPKKKs of the HOG1 pathway. Finally, (3) the HOG1 pathway is inactivated and Skn7 is activated by the phosphorylated SLN1 pathway intermediates.
Paper: Genetic and Biochemical Analysis of the SLN1 Pathway in Saccharomyces cerevisiae. Jan S. Fassler, et al. Methods Enzymol. ;471:291-317. PMC2957310, F1a
Pathway figure: Genetic and Biochemical Analysis of the SLN1 Pathway in Saccharomyces cerevisiae
